# Rap guanine nucleotide exchange factor 5
KEGG ortholog K08019
Symbol: RAPGEF5

Pathways
* Ras signaling pathway (map04014)
* Rap1 signaling pathway (map04015)

Genes in model organisms
* Homo sapiens (human): RAPGEF5
* Mus musculus (house mouse): Rapgef5
* Rattus norvegicus (rat): Rapgef5
* Danio rerio (zebrafish): rapgef5a

References
* Rebhun JF et al. Identification of guanine nucleotide exchange factors (GEFs) for the Rap1 GTPase. Regulation of MR-GEF by M-Ras-GTP interaction. J Biol Chem 275:34901-8 (2000) doi:10.1074/jbc.M005327200
